Particulate Matter (part 3 of 7)
Danio rerio, Comparative Toxicogenomics Database, MeSH D052638

- [Vehicle Emissions results in increased abundance of Particulate Matter] which results in decreased expression of DPYSL3 protein (PMID 34057650)
- [Vehicle Emissions results in increased abundance of Particulate Matter] which results in decreased expression of DPYSL5B protein (PMID 34057650)
- [Air Pollutants results in increased abundance of Particulate Matter] which results in decreased expression of DRD1B mRNA (PMID 34678400)
- [Air Pollutants results in increased abundance of Particulate Matter] which results in decreased expression of DRD2A mRNA (PMID 34678400)
- [Air Pollutants results in increased abundance of Particulate Matter] which results in decreased expression of DRD3 mRNA (PMID 34678400)
- [Vehicle Emissions results in increased abundance of Particulate Matter] which results in decreased expression of DRD4A mRNA (PMID 34057650)
- [Air Pollutants results in increased abundance of Particulate Matter] which results in decreased expression of DRD4B mRNA (PMID 34678400)
- [Vehicle Emissions results in increased abundance of Particulate Matter] which results in decreased expression of DSG2.1 protein (PMID 34057650)
- [Vehicle Emissions results in increased abundance of Particulate Matter] which results in increased expression of DUSP22B mRNA (PMID 34057650)
- [Vehicle Emissions results in increased abundance of Particulate Matter] which results in increased expression of DUSP23B mRNA (PMID 34057650)
- [Vehicle Emissions results in increased abundance of Particulate Matter] which results in decreased expression of DYNLRB1 protein (PMID 34057650)
- [Vehicle Emissions results in increased abundance of Particulate Matter] which results in decreased expression of ECHDC3 protein (PMID 34057650)
- [Vehicle Emissions results in increased abundance of Particulate Matter] which results in increased expression of EDN1 mRNA (PMID 34057650)
- [Vehicle Emissions results in increased abundance of Particulate Matter] which results in increased expression of EEF1DA mRNA (PMID 36371460)
- [Vehicle Emissions results in increased abundance of Particulate Matter] which results in decreased expression of EFHD1 mRNA (PMID 36371460)
- [Vehicle Emissions results in increased abundance of Particulate Matter] which results in decreased expression of EFHD1 protein (PMID 34057650)
- [Vehicle Emissions results in increased abundance of Particulate Matter] which results in decreased expression of EFTUD2 protein (PMID 34057650)
- [Vehicle Emissions results in increased abundance of Particulate Matter] which results in decreased expression of EIF3JA protein (PMID 34057650)
- [Vehicle Emissions results in increased abundance of Particulate Matter] which affects the expression of ELA2 mRNA (PMID 36371460)
- [Vehicle Emissions results in increased abundance of Particulate Matter] which results in decreased expression of ELA2 protein (PMID 34057650)
- [Vehicle Emissions results in increased abundance of Particulate Matter] which results in increased expression of ELA2 mRNA (PMID 34057650)
- [Vehicle Emissions results in increased abundance of Particulate Matter] which affects the expression of ELA2L mRNA (PMID 36371460)
- [Vehicle Emissions results in increased abundance of Particulate Matter] which results in decreased expression of ELA2L protein (PMID 34057650)
- [Vehicle Emissions results in increased abundance of Particulate Matter] which results in increased expression of ELA2L mRNA (PMID 34057650)
- [Vehicle Emissions results in increased abundance of Particulate Matter] which affects the expression of ELA3L mRNA (PMID 36371460)
- [Vehicle Emissions results in increased abundance of Particulate Matter] which results in decreased expression of ELA3L protein (PMID 34057650)
- [Vehicle Emissions results in increased abundance of Particulate Matter] which results in increased expression of ELA3L mRNA (PMID 34057650)
- [Air Pollutants results in increased abundance of Particulate Matter] which results in decreased expression of ELAVL3 mRNA (PMID 34678400)
- [Vehicle Emissions results in increased abundance of Particulate Matter] which results in increased expression of ELAVL4 mRNA (PMID 36371460)
- [Vehicle Emissions results in increased abundance of Particulate Matter] which results in increased expression of ELNA mRNA (PMID 34057650)
- [Vehicle Emissions results in increased abundance of Particulate Matter] which results in decreased expression of ELOVL4B mRNA (PMID 34057650)
- [Vehicle Emissions results in increased abundance of Particulate Matter] which results in increased expression of ELOVL8B mRNA (PMID 34057650)
- [Vehicle Emissions results in increased abundance of Particulate Matter] which results in increased expression of ENAM mRNA (PMID 34057650)
- [Vehicle Emissions results in increased abundance of Particulate Matter] which results in decreased expression of ENO1B protein (PMID 34057650)
- [Air Pollutants results in increased abundance of Particulate Matter] which results in decreased expression of ENO2 mRNA (PMID 34678400)
- [Vehicle Emissions results in increased abundance of Particulate Matter] which results in decreased expression of ENSAB protein (PMID 34057650)
- [Vehicle Emissions results in increased abundance of Particulate Matter] which results in increased expression of ENTPD8 mRNA (PMID 34057650)
- [Vehicle Emissions results in increased abundance of Particulate Matter] which results in increased expression of EPDL1 protein (PMID 34057650)
- [Vehicle Emissions results in increased abundance of Particulate Matter] which results in decreased expression of EPS15L1A protein (PMID 34057650)
- [Vehicle Emissions results in increased abundance of Particulate Matter] which results in decreased expression of EPYC protein (PMID 34057650)
- [Vehicle Emissions results in increased abundance of Particulate Matter] which results in decreased expression of ERCC6L protein (PMID 34057650)
- [Vehicle Emissions results in increased abundance of Particulate Matter] which results in decreased expression of ERP27 protein (PMID 34057650)
- [Vehicle Emissions results in increased abundance of Particulate Matter] which results in increased expression of EXD2 protein (PMID 34057650)
- [Vehicle Emissions results in increased abundance of Particulate Matter] which results in increased expression of EXOSC1 mRNA (PMID 34057650)
- [Vehicle Emissions results in increased abundance of Particulate Matter] which results in decreased expression of F10 protein (PMID 34057650)
- [Vehicle Emissions results in increased abundance of Particulate Matter] which results in decreased expression of F13A1B protein (PMID 34057650)
- [Vehicle Emissions results in increased abundance of Particulate Matter] which results in decreased expression of F8A protein (PMID 34057650)
- [Vehicle Emissions results in increased abundance of Particulate Matter] which results in decreased expression of FABP10A mRNA (PMID 36371460)
- [Vehicle Emissions results in increased abundance of Particulate Matter] which results in increased expression of FABP10A mRNA (PMID 34057650)
- [Vehicle Emissions results in increased abundance of Particulate Matter] which results in increased expression of FABP1B.1 mRNA (PMID 36371460)
- [Vehicle Emissions results in increased abundance of Particulate Matter] which results in decreased expression of FABP4B protein (PMID 34057650)
- [Vehicle Emissions results in increased abundance of Particulate Matter] which results in decreased expression of FABP7A protein (PMID 34057650)
- [Vehicle Emissions results in increased abundance of Particulate Matter] which results in increased expression of FABP7A mRNA (PMID 36371460)
- [Vehicle Emissions results in increased abundance of Particulate Matter] which results in decreased expression of FABP7B mRNA (PMID 36371460)
- [Vehicle Emissions results in increased abundance of Particulate Matter] which results in increased expression of FAM169AA mRNA (PMID 34057650)
- [Vehicle Emissions results in increased abundance of Particulate Matter] which results in decreased expression of FAM177A1 protein (PMID 34057650)
- [Vehicle Emissions results in increased abundance of Particulate Matter] which results in increased expression of FAM210A mRNA (PMID 34057650)
- [Vehicle Emissions results in increased abundance of Particulate Matter] which results in decreased expression of FAM92A protein (PMID 34057650)
- [Vehicle Emissions results in increased abundance of Particulate Matter] which results in decreased expression of FAUA mRNA (PMID 36371460)
- [Vehicle Emissions results in increased abundance of Particulate Matter] which results in increased expression of FAUB mRNA (PMID 34057650)
- [Vehicle Emissions results in increased abundance of Particulate Matter] which results in decreased expression of FBLN2 protein (PMID 34057650)
- [Vehicle Emissions results in increased abundance of Particulate Matter] which results in increased expression of FBP2 mRNA (PMID 34057650)
- [Vehicle Emissions results in increased abundance of Particulate Matter] which results in increased expression of FBXO2 mRNA (PMID 34057650)
- [Vehicle Emissions results in increased abundance of Particulate Matter] which results in increased expression of FECH mRNA (PMID 34057650)
- [Vehicle Emissions results in increased abundance of Particulate Matter] which results in decreased expression of FETUB mRNA (PMID 36371460)
- [Vehicle Emissions results in increased abundance of Particulate Matter] which results in decreased expression of FETUB protein (PMID 34057650)
- [Vehicle Emissions results in increased abundance of Particulate Matter] which results in increased expression of FGF11A mRNA (PMID 34057650)
- [Vehicle Emissions results in increased abundance of Particulate Matter] which results in increased expression of FGF3 mRNA (PMID 34057650)
- [Vehicle Emissions results in increased abundance of Particulate Matter] which results in decreased expression of FGFBP2B protein (PMID 34057650)
- [Vehicle Emissions results in increased abundance of Particulate Matter] which results in increased expression of FKBP5 mRNA (PMID 34057650)
- [Vehicle Emissions results in increased abundance of Particulate Matter] which results in decreased expression of FMODB protein (PMID 34057650)
- [Vehicle Emissions results in increased abundance of Particulate Matter] which results in decreased expression of FN1A protein (PMID 34057650)
- [Vehicle Emissions results in increased abundance of Particulate Matter] which results in decreased expression of FOSAB mRNA (PMID 34057650)
- [Vehicle Emissions results in increased abundance of Particulate Matter] which results in decreased expression of FOSB mRNA (PMID 34057650)
- [Vehicle Emissions results in increased abundance of Particulate Matter] which results in decreased expression of FOSL1A mRNA (PMID 34057650)
- [Vehicle Emissions results in increased abundance of Particulate Matter] which results in increased expression of FOXG1D mRNA (PMID 34057650)
- [Vehicle Emissions results in increased abundance of Particulate Matter] which results in increased expression of FOXJ1A mRNA (PMID 36371460)
- [Vehicle Emissions results in increased abundance of Particulate Matter] which results in decreased expression of FOXK2A protein (PMID 34057650)
- [Vehicle Emissions results in increased abundance of Particulate Matter] which results in increased expression of FOXQ1A mRNA (PMID 34057650)
- [Vehicle Emissions results in increased abundance of Particulate Matter] which results in increased expression of FOXQ1B mRNA (PMID 34057650)
- [Vehicle Emissions results in increased abundance of Particulate Matter] which results in decreased expression of FSCN2A protein (PMID 34057650)
- [Vehicle Emissions results in increased abundance of Particulate Matter] which results in decreased expression of FSCN2B protein (PMID 34057650)
- [Vehicle Emissions results in increased abundance of Particulate Matter] which results in increased expression of FSTL3 mRNA (PMID 34057650)
- [Vehicle Emissions results in increased abundance of Particulate Matter] which results in increased expression of FTH1A mRNA (PMID 36371460)
- [Vehicle Emissions results in increased abundance of Particulate Matter] which results in decreased expression of FTHL28 mRNA (PMID 36371460)
- [Vehicle Emissions results in increased abundance of Particulate Matter] which results in increased expression of FTHL28 mRNA (PMID 34057650)
- [Vehicle Emissions results in increased abundance of Particulate Matter] which results in increased expression of FTHL31 mRNA (PMID 34057650)
- [Vehicle Emissions results in increased abundance of Particulate Matter] which results in increased expression of FTR86 mRNA (PMID 34057650)
- [Vehicle Emissions results in increased abundance of Particulate Matter] which results in decreased expression of FTSJ1 protein (PMID 34057650)
- [Vehicle Emissions results in increased abundance of Particulate Matter] which results in decreased expression of FUBP3 protein (PMID 34057650)
- [Vehicle Emissions results in increased abundance of Particulate Matter] which results in increased expression of G0S2 mRNA (PMID 36371460)
- [Vehicle Emissions results in increased abundance of Particulate Matter] which results in decreased expression of GABPB2B protein (PMID 34057650)
- [Air Pollutants results in increased abundance of Particulate Matter] which results in decreased expression of GAP43 mRNA (PMID 34678400)
- [Vehicle Emissions results in increased abundance of Particulate Matter] which results in decreased expression of GARNL3 protein (PMID 34057650)
- [Air Pollutants results in increased abundance of Particulate Matter] which results in increased expression of GATA4 mRNA (PMID 37418944)
- [Vehicle Emissions results in increased abundance of Particulate Matter] which results in increased expression of GBP mRNA (PMID 34057650)
- [Vehicle Emissions results in increased abundance of Particulate Matter] which results in decreased expression of GC mRNA (PMID 36371460)
- [Vehicle Emissions results in increased abundance of Particulate Matter] which results in decreased expression of GC protein (PMID 34057650)
- [Vehicle Emissions results in increased abundance of Particulate Matter] which results in increased expression of GCH2 protein (PMID 34057650)
- [Vehicle Emissions results in increased abundance of Particulate Matter] which results in decreased expression of GDI1 protein (PMID 34057650)
- [Air Pollutants results in increased abundance of Particulate Matter] which affects the expression of GFAP mRNA (PMID 34678400)
- [Vehicle Emissions results in increased abundance of Particulate Matter] which results in decreased expression of GGA3A protein (PMID 34057650)
- [Vehicle Emissions results in increased abundance of Particulate Matter] which results in decreased expression of GH1 protein (PMID 34057650)
- [Vehicle Emissions results in increased abundance of Particulate Matter] which results in increased expression of GH1 mRNA (PMID 36371460)
- [Vehicle Emissions results in increased abundance of Particulate Matter] which results in increased expression of GHDC mRNA (PMID 34057650)
- [Vehicle Emissions results in increased abundance of Particulate Matter] which results in increased expression of GHRH mRNA (PMID 34057650)
- [Vehicle Emissions results in increased abundance of Particulate Matter] which results in decreased expression of GJA3 mRNA (PMID 34057650)
- [Vehicle Emissions results in increased abundance of Particulate Matter] which results in decreased expression of GJA8B mRNA (PMID 34057650)
- [Vehicle Emissions results in increased abundance of Particulate Matter] which results in decreased expression of GJA9A mRNA (PMID 34057650)
- [Vehicle Emissions results in increased abundance of Particulate Matter] which results in increased expression of GJC4A.2 mRNA (PMID 34057650)
- [Vehicle Emissions results in increased abundance of Particulate Matter] which results in increased expression of GLDC protein (PMID 34057650)
- [Vehicle Emissions results in increased abundance of Particulate Matter] which results in decreased expression of GLRA4B mRNA (PMID 34057650)
- [Vehicle Emissions results in increased abundance of Particulate Matter] which results in decreased expression of GMEB1 protein (PMID 34057650)
- [Vehicle Emissions results in increased abundance of Particulate Matter] which results in decreased expression of GNAT1 mRNA (PMID 34057650)
- [Vehicle Emissions results in increased abundance of Particulate Matter] which results in decreased expression of GNAT1 protein (PMID 34057650)
- [Vehicle Emissions results in increased abundance of Particulate Matter] which results in decreased expression of GNAT2 protein (PMID 34057650)
- [Vehicle Emissions results in increased abundance of Particulate Matter] which results in decreased expression of GNB3B protein (PMID 34057650)
- [Vehicle Emissions results in increased abundance of Particulate Matter] which results in decreased expression of GNB5A protein (PMID 34057650)
- [Vehicle Emissions results in increased abundance of Particulate Matter] which results in decreased expression of GNB5B protein (PMID 34057650)
- [Vehicle Emissions results in increased abundance of Particulate Matter] which results in increased expression of GNE protein (PMID 34057650)
- [Vehicle Emissions results in increased abundance of Particulate Matter] which results in increased expression of GNG13A mRNA (PMID 34057650)
- [Vehicle Emissions results in increased abundance of Particulate Matter] which results in decreased expression of GNGT1 mRNA (PMID 34057650)
- [Vehicle Emissions results in increased abundance of Particulate Matter] which results in decreased expression of GNGT1 protein (PMID 34057650)
- [Vehicle Emissions results in increased abundance of Particulate Matter] which results in decreased expression of GNGT2A mRNA (PMID 34057650)
- [Vehicle Emissions results in increased abundance of Particulate Matter] which results in decreased expression of GOLPH3A protein (PMID 34057650)
- [Vehicle Emissions results in increased abundance of Particulate Matter] which results in decreased expression of GPD1B mRNA (PMID 36371460)
- [Vehicle Emissions results in increased abundance of Particulate Matter] which results in decreased expression of GPHNB protein (PMID 34057650)
- [Vehicle Emissions results in increased abundance of Particulate Matter] which results in increased expression of GPR34L protein (PMID 34057650)
- [Vehicle Emissions results in increased abundance of Particulate Matter] which results in decreased expression of GRK1A mRNA (PMID 34057650)
- [Vehicle Emissions results in increased abundance of Particulate Matter] which results in decreased expression of GRK1B protein (PMID 34057650)
- [Vehicle Emissions results in increased abundance of Particulate Matter] which results in decreased expression of GRK7A protein (PMID 34057650)
- [Vehicle Emissions results in increased abundance of Particulate Matter] which results in decreased expression of GRM6B mRNA (PMID 34057650)
- [Vehicle Emissions results in increased abundance of Particulate Matter] which results in decreased expression of GRNA mRNA (PMID 34057650)
- [Vehicle Emissions results in increased abundance of Particulate Matter] which results in increased expression of GRNA.2 mRNA (PMID 36371460)
- [Vehicle Emissions results in increased abundance of Particulate Matter] which results in increased expression of GSR mRNA (PMID 34057650)
- [Vehicle Emissions results in increased abundance of Particulate Matter] which results in increased expression of GSR protein (PMID 34057650)
- [Vehicle Emissions results in increased abundance of Particulate Matter] which results in increased expression of GSTA.2 protein (PMID 34057650)
- [Vehicle Emissions results in increased abundance of Particulate Matter] which results in increased expression of GSTO2 mRNA (PMID 34057650, 36371460)
- Resveratrol inhibits the reaction [Particulate Matter results in increased expression of GSTP1 mRNA] (PMID 32376357)
- [Vehicle Emissions results in increased abundance of Particulate Matter] which results in increased expression of GSTP1 mRNA (PMID 34057650)
- [Vehicle Emissions results in increased abundance of Particulate Matter] which results in increased expression of GSTP1 protein (PMID 34057650)
- [Air Pollutants results in increased abundance of Particulate Matter] which results in decreased expression of GSTP1.1 mRNA (PMID 38590343)
- Resveratrol inhibits the reaction [Particulate Matter results in increased expression of GSTP2 mRNA] (PMID 32376357)
- [Vehicle Emissions results in increased abundance of Particulate Matter] which results in increased expression of GSTP2 mRNA (PMID 34057650)
- [Vehicle Emissions results in increased abundance of Particulate Matter] which results in decreased expression of GSTR protein (PMID 34057650)
- [Vehicle Emissions results in increased abundance of Particulate Matter] which results in increased expression of GSTT1B mRNA (PMID 34057650)
- [Vehicle Emissions results in increased abundance of Particulate Matter] which results in increased expression of GSTT2 mRNA (PMID 34057650)
- [Vehicle Emissions results in increased abundance of Particulate Matter] which results in decreased expression of GUCA1AB.1 mRNA (PMID 34057650)
- [Vehicle Emissions results in increased abundance of Particulate Matter] which results in decreased expression of GUCA1B mRNA (PMID 34057650)
- [Vehicle Emissions results in increased abundance of Particulate Matter] which results in increased expression of GUCA1C mRNA (PMID 34057650)
- [Vehicle Emissions results in increased abundance of Particulate Matter] which results in increased expression of GUCA1D mRNA (PMID 34057650)
- [Vehicle Emissions results in increased abundance of Particulate Matter] which results in decreased expression of GUCY2F mRNA (PMID 34057650)
- [Vehicle Emissions results in increased abundance of Particulate Matter] which results in decreased expression of GUK1B protein (PMID 34057650)
- [Vehicle Emissions results in increased abundance of Particulate Matter] which results in increased expression of GYG1B mRNA (PMID 34057650)
- [Vehicle Emissions results in increased abundance of Particulate Matter] which results in increased expression of HAO1 protein (PMID 34057650)
- [Vehicle Emissions results in increased abundance of Particulate Matter] which results in decreased expression of HAPLN1A protein (PMID 34057650)
- [Vehicle Emissions results in increased abundance of Particulate Matter] which results in decreased expression of HAPLN1B protein (PMID 34057650)
- [Vehicle Emissions results in increased abundance of Particulate Matter] which results in decreased expression of HAS2 mRNA (PMID 34057650)
- [Vehicle Emissions results in increased abundance of Particulate Matter] which results in decreased expression of HAVCR1 mRNA (PMID 34057650)
- [Vehicle Emissions results in increased abundance of Particulate Matter] which results in decreased expression of HBAE1.1 mRNA (PMID 34057650)
- [Vehicle Emissions results in increased abundance of Particulate Matter] which results in decreased expression of HBAE1.1 protein (PMID 34057650)
- [Vehicle Emissions results in increased abundance of Particulate Matter] which results in decreased expression of HBAE3 protein (PMID 34057650)
- [Vehicle Emissions results in increased abundance of Particulate Matter] which results in increased expression of HBAE3 mRNA (PMID 36371460)
- [Vehicle Emissions results in increased abundance of Particulate Matter] which results in increased expression of HBBE1.1 mRNA (PMID 36371460)
- [Vehicle Emissions results in increased abundance of Particulate Matter] which results in decreased expression of HBBE1.3 protein (PMID 34057650)
- [Vehicle Emissions results in increased abundance of Particulate Matter] which results in increased expression of HBBE1.3 mRNA (PMID 36371460)
- [Vehicle Emissions results in increased abundance of Particulate Matter] which results in decreased expression of HBBE2 protein (PMID 34057650)
- [Vehicle Emissions results in increased abundance of Particulate Matter] which results in increased expression of HBBE2 mRNA (PMID 36371460)
- [Vehicle Emissions results in increased abundance of Particulate Matter] which results in decreased expression of HDDC2 protein (PMID 34057650)
- [Vehicle Emissions results in increased abundance of Particulate Matter] which results in decreased expression of HDR mRNA (PMID 34057650)
- [Vehicle Emissions results in increased abundance of Particulate Matter] which results in increased expression of HEBP2 mRNA (PMID 34057650)
- [Vehicle Emissions results in increased abundance of Particulate Matter] which results in increased expression of HER4.1 mRNA (PMID 36371460)
- [Vehicle Emissions results in increased abundance of Particulate Matter] which results in increased expression of HIGD1A mRNA (PMID 34057650)
- [Vehicle Emissions results in increased abundance of Particulate Matter] which results in decreased expression of HIST1H2A11 mRNA (PMID 34057650)
- [Vehicle Emissions results in increased abundance of Particulate Matter] which results in decreased expression of HIST1H2A4 mRNA (PMID 34057650)
- [Vehicle Emissions results in increased abundance of Particulate Matter] which results in increased expression of HISTH1L1 mRNA (PMID 36371460)
- [Vehicle Emissions results in increased abundance of Particulate Matter] which results in increased expression of HK2 mRNA (PMID 34057650)
- [Vehicle Emissions results in increased abundance of Particulate Matter] which results in increased expression of HMGB2A mRNA (PMID 36371460)
- [Vehicle Emissions results in increased abundance of Particulate Matter] which results in decreased expression of HMGB3A mRNA (PMID 36371460)
- [Vehicle Emissions results in increased abundance of Particulate Matter] which results in increased expression of HMOX1A protein (PMID 34057650)
- [Vehicle Emissions results in increased abundance of Particulate Matter] which results in decreased expression of HNRNPA1B protein (PMID 34057650)
- [Vehicle Emissions results in increased abundance of Particulate Matter] which results in increased expression of HNRNPD protein (PMID 34057650)
